Organism: Homo sapiens

Components:
MYOD1 (Myoblast determination protein 1, UniProt P15172)
VCP (Transitional endoplasmic reticulum ATPase, UniProt P55072), 6 copies

EC: 3.6.4.6
Rhea reactions: RHEA:13065
Evidence: physical interaction evidence used in manual assertion (ECO:0000353); intact:EBI-24286980
References: PMID 19818707, PMID 36825201, PMID 28819009

Complex: VCP-YOD1 AAA ATPase complex
Complex Portal accession: CPX-8128
Also called: VCP-OTUD2 complex

A type II AAA ATPase that is involved in the dislocation/extraction step of its substrate proteins from cellular structures or multiprotein complexes into the cytosol where they are largely degraded by the proteasome. Binds Lys-11-, Lys-27-, Lys-29- and Lys-33-linked polyubiquitin chains and may play a role in autohagy and endoplasmic reticulum-associated protein degradation (ERAD).

Properties: VCP has two AAA domains, D1 and D2 that form two stacked hexameric rings with a central channel. Substrate proteins are unfolded, or stripped from partners or membranes, by inserting them into the D1 pore and threading them through the central channel followed by ejection from the D2 pore. The active hexamer is in a stair-case configuration that enables threading to be driven by a hand-over-hand mechanism in which ATP hydrolysis in the subunit at the bottom of the VCP spiral triggers the detachment of this subunit from the spiral and induces its reattachment to the substrate peptide at the top.

Gene Ontology: ATPase complex (GO:1904949); ATP hydrolysis activity (GO:0016887); protein unfolding (GO:0043335); ubiquitin binding (GO:0043130)